# ZC3HC1 (zinc finger C3HC-type containing 1)

Organism: Homo sapiens
Source: UbiBrowser, known E3 ligase substrates

E3 family: F-box

Substrates (1):
- CCNB1 (cyclin B1): Probable component of an SCF-type E3 ligase complex, SCF(NIPA), a complex that controls mitotic entry by mediating ubiquitination and subsequent degradation of cyclin B1 (CCNB1) (By similarity)
